pyruvate fermentation to acetate III

Source: MetaCyc pathway diagram

Processes:
1. 2 an oxidized ferredoxin [iron-sulfur] cluster + coenzyme A + pyruvate <=> CO2 + H+ + acetyl-CoA + 2 a reduced ferredoxin [iron-sulfur] cluster
   catalysed by: pyruvate:ferredoxin oxidoreductase (β subunit, α subunit) (needs or is activated by thiamine diphosphate, a [4Fe-4S] iron-sulfur cluster) (inhibited by coenzyme A); PfoA (needs or is activated by thiamine diphosphate) (inhibited by coenzyme A); pyruvate synthase; pyruvate decarboxylase / pyruvate ferredoxin oxidoreductase (PorA, PorD, PorG, PorB); pyruvate-ferredoxin oxidoreductase; pyruvate:ferredoxin oxidoreductase (PorE, PorB, PorD, PorG, PorA); Cre11.g473950.t1.1; pyruvate synthase (PorB, PorC, PorA, PorD); pyruvate:ferredoxin oxidoreductase (PorC, PorA, PorD, PorB) (needs or is activated by a [4Fe-4S] iron-sulfur cluster, a [2Fe-2S] iron-sulfur cluster, thiamine diphosphate) (inhibited by nitrite); pyruvate synthase (PorA, PorC, PorD, PorB); PfoA (needs or is activated by thiamine diphosphate, a [4Fe-4S] iron-sulfur cluster) (inhibited by acetyl-CoA); pyruvate:ferredoxin oxidoreductase; OFOR (2-oxoacid:ferredoxin oxidoreductase β subunit, 2-oxoacid:ferredoxin oxidoreductase α subunit)
2. acetyl-CoA + ADP + phosphate => coenzyme A + acetate + ATP
   catalysed by: acetate-CoA ligase (ADP-forming) (AcdB, AcdA)

Identifier: PWY-5483
